Organism: Escherichia coli K-12 MG1655
Source: EcoCyc 27.1

Reaction steps:
1. S-adenosyl-L-methionine + uroporphyrinogen-III => S-adenosyl-L-homocysteine + precorrin-1 + H+ (EC 2.1.1.107)
   enzyme: S-adenosyl-L-methionine:uroporphyrinogen-III C-methyltransferase, encoded by cysG (b3368); evidence: experimental, PMID 8573073
2. S-adenosyl-L-methionine + precorrin-1 => S-adenosyl-L-homocysteine + precorrin-2 (EC 2.1.1.107)
   enzyme: S-adenosyl-L-methionine:precorrin-1 C-methyltransferase, encoded by cysG (b3368); evidence: experimental, PMID 8573073
3. precorrin-2 + NAD+ => 2 H+ + sirohydrochlorin + NADH (EC 1.3.1.76)
   enzyme: precorrin-2 dehydrogenase, encoded by cysG (b3368); evidence: experimental, PMID 7945210, 8243665. Note: The reaction is reversible, but the equilibrium favors sirohydrochlorin formation [PMID 8243665].
4. sirohydrochlorin + Fe2+ => 2 H+ + siroheme (EC 4.99.1.4)
   enzyme: sirohydrochlorin ferrochelatase, encoded by cysG (b3368); evidence: experimental, PMID 7945210, 8243665

Genes (1): cysG

The pathway described above is: siroheme biosynthesis

Identifier: PWY-5194
Pathway class: Porphyrin Compounds Biosynthesis
Linked pathways: uroporphyrinogen-III -> tetrapyrrole biosynthesis I (from glutamate)
Evidence: experimental
References: PMID 7945210

Summary:
General Background

Siroheme is an iron-containing isobacteriochlorin, a modified tetrapyrrole similar in structure to both heme and chlorophyll that was discovered in 1973 [PMID 4583265]. Siroheme is structurally and biosynthetically related to the corrin ring of vitamin B12. Siroheme is covalently coupled to an iron-sulfur cluster to form an electronically integrated metallo-cofactor for delivering electrons to substrate. Siroheme is found as a prosthetic group of several enzymes, including sulfite and nitrite reductases, which catalyze the six-electron reductions of sulfite to sulfide and nitrite to ammonium, respectively. 

The two known siroheme-containing enzymes of E. coli are assimilatory sulfite reductase (NADPH) which can also function as an assimilatory nitrite reductase, and dissimilatory nitrite reductase - NADH dependent [PMID 8994874].

About This Pathway

In E. coli, siroheme is derived from uroporphyrinogen III by (i) methylation of the tetrapyrrole ring at positions C-2 and C-7 to form precorrin-2 (dihydrosirohydrochlorin), (ii) oxidation of precorrin-2 to the tetrahydroporphyrin sirodihydrochlorin by removal of two electrons, and (iii) chelation of Fe2+ [PMID 8243665]. 

Methylation of rings A and B of uroporphyrinogen III to produce precorrin-2 effectively limits subsequent oxidation beyond the tetrahydroporphyrin (dihydrochlorin) state. Oxidation of precorrin-2 to sirodihydrochlorin produces a compound that has the aromaticity and metal-binding properties necessary for efficient chelation of Fe2+.

In the enteric bacteria including E. coli, CysG is a multifunctional enzyme that catalyzes all steps of the conversion of uroporphyrinogen III to siroheme, and the enzyme has been named siroheme synthase [PMID 8243665]. 

Review: Beale, S. I (2007) "Biosynthesis of Hemes." EcoSal 3.6.3.11.
